Curated chemical-gene interactions, Comparative Toxicogenomics Database
Organism: Mus musculus

Interactions in context:
- [the compound co-treated with Captan co-treated with Diazinon co-treated with Endosulfan co-treated with mancozeb co-treated with Maneb] affects the phosphorylation of AKT1 protein (PMID 19883720)
- [the compound co-treated with Captan co-treated with Diazinon co-treated with Endosulfan co-treated with mancozeb co-treated with Maneb] results in decreased expression of AKT1 protein (PMID 19883720)
- [the compound co-treated with Captan co-treated with Diazinon co-treated with Endosulfan co-treated with mancozeb co-treated with Maneb] results in increased expression of CCND1 protein (PMID 19883720)
- [the compound co-treated with Captan co-treated with Diazinon co-treated with Endosulfan co-treated with mancozeb co-treated with Maneb] affects the phosphorylation of GSK3B protein (PMID 19883720)
- the compound inhibits the reaction [Lipopolysaccharides results in increased expression of IFNB1 mRNA] (PMID 15907790, 18177342)
- the compound inhibits the reaction [Lipopolysaccharides results in increased expression of IFNB1 protein] (PMID 15907790)
- [the compound co-treated with Captan co-treated with Diazinon co-treated with Endosulfan co-treated with mancozeb co-treated with Maneb] results in increased expression of MYC protein (PMID 19883720)
- the compound inhibits the reaction [Lipopolysaccharides affects the localization of NFKB1 protein] (PMID 15907790)
- the compound inhibits the reaction [Lipopolysaccharides results in increased activity of NFKB1 protein] (PMID 17015962)
- the compound inhibits the reaction [Lipopolysaccharides results in increased degradation of NFKBIA protein] (PMID 15907790)
- the compound inhibits the reaction [Lipopolysaccharides results in increased degradation of NFKBIB protein] (PMID 15907790)
- the compound inhibits the reaction [Lipopolysaccharides results in increased expression of NOS2 mRNA] (PMID 15907790)
- the compound inhibits the reaction [Lipopolysaccharides results in increased expression of NOS2 protein] (PMID 15907790)
- the compound binds to and results in increased activity of NR1I2 protein (PMID 21115097)
- [the compound co-treated with Captan co-treated with Diazinon co-treated with Endosulfan co-treated with mancozeb co-treated with Maneb] results in decreased expression of PTK2B protein modified form (PMID 19883720)
- the compound inhibits the reaction [Lipopolysaccharides affects the localization of RELA protein] (PMID 15907790)
- the compound promotes the reaction [Lipopolysaccharides results in increased expression of TNF protein] (PMID 15256756)

Compound: alachlor (MeSH C000188)
